MNXR104463: Sulfate transport via bicarbonate countertransport

Reaction: 2 hydrogencarbonate [side 1] + sulfate [side 2] = 2 hydrogencarbonate [side 2] + sulfate [side 1]
Mass and charge balanced. Transport between compartments.

The same reaction in each source database:
- BiGG SO4HCOtex (Sulfate transport via bicarbonate countertransport): Sulfate [cytosol] + 2 Bicarbonate [extracellular] = 2 Bicarbonate [cytosol] + Sulfate [extracellular]
- Rhea 72387: 2 hydrogencarbonate(out) + sulfate(in) = 2 hydrogencarbonate(in) + sulfate(out)
- VMH SO4HCOtex: 2 Bicarbonate [cytosol] + sulfate [extracellular] => 2 Bicarbonate [extracellular] + sulfate [cytosol]
